thioredoxin pathway

Organism: Arabidopsis thaliana
Source: AraCyc 15.0

Reaction steps:
1. an oxidized thioredoxin + NADPH + H+ => a reduced thioredoxin + NADP+ (EC 1.8.1.9; THIOREDOXIN-REDUCT-NADPH-RXN)
   enzyme: thioredoxin-disulfide reductase, encoded by AT5G18600.1, AT3G62960.1, AT2G47880.1, AT4G15680.1, AT5G14070.1, AT3G54900.1, AT4G15660.1, AT1G06830.1, AT4G28730.1, AT4G15700.1, AT2G20270.2, AT4G15690.1, AT3G62930.1, AT1G03020.1, AT4G15670.1, AT3G21460.1, AT3G62950.1, AT2G30540.1, AT3G02000.1, AT5G63030.1, AT5G40370.2, AT2G47870.1, AT5G20500.1; evidence: computational
   enzyme: thioredoxin-disulfide reductase, encoded by NTRA (AT2G17420.1); evidence: computational, experimental, PMID 8308900, 15642341, 11717467
   enzyme: thioredoxin-disulfide reductase, encoded by NTRC (AT2G41680.1); evidence: experimental, PMID 16891402
   enzyme: thioredoxin-disulfide reductase, encoded by NTRB (AT4G35460.1); Km an oxidized thioredoxin 1.1 µM; evidence: experimental, PMID 15642341, 8308900
   enzyme: thioredoxin reductase, encoded by AT1G77370.2; evidence: computational
   follows step 2
2. a reduced thioredoxin + an oxidized electron acceptor => an oxidized thioredoxin + a reduced electron acceptor (THIOREDOXIN-RXN)
   no enzyme is linked to this step in the database

Genes (27): AT5G18600, AT3G62960, AT2G47880, AT4G15680, NTRA, ROXY2, CXIP1, AT4G15660, AT1G06830, GrxC5, AT4G15700, AT2G20270, AT4G15690, NTRC, AT3G62930, NTRB, AT1G03020, AT4G15670, AT3G21460, AT3G62950, AT2G30540, ROXY1, GRXC1, GRXC2, AT2G47870, AT5G20500, AT1G77370

Identifier: THIOREDOX-PWY
Pathway class: Reductant Biosynthesis
Evidence: author statement, experimental
References: PMID 15012197, 15642341, 8308900, 15292215

Summary:
General background: Thioredoxins are ubiquitous small proteins, i.e. thiol:disulfide oxidoreductases, which contain a reactive disulfide bridge. Therefore reduced thioredoxins have the ability to regulate a vast number of physiological functions by reducing disulfide bridges on target proteins. The so oxidized thiredoxins are then reduced back by thioredoxin reductases; the cyclic process referred to as thioredoxin system [PMID 15012197]. Thioredoxins are found in different cellular components such as cytosol (TRXh), mitochondria and chloroplasts (TRXm, f, x and y). Those thioredoxins are reduced by different electron donor systems; the chloroplastic thioredoxins using ferredoxin and the cytosolic/mitochondrial thioredoxins NADPH as electron source [PMID 15642341].

About the pathway: Two genes (NTRA, NTRB) encoding cytosolic and mitochondrial isoforms of thioredoxin disulfide reductase have been identified and partially characterized in Arabidopsis thaliana [PMID 8308900]. Using knock-out mutants of Arabidopsis the two genes have been shown to both express two splice variants each, encoding for cytosolic and mitochondrial isoforms. The results indicate that NTRA codes mainly for the cytosolic isoform and NTRB represents the major mitochondrial form [PMID 8308900] [PMID 15642341].

Recently a third isoform NTRC has been identified in rice which counterpart in Arabidopsis thaliana appears to be involved in plant protection against oxidative stress [PMID 15292215].
